# ZnuR regulon

Organism: Thermotoga sp. RQ2
Source: RegPrecise 3
Regulator type: Transcription factor
Regulation mode: activator
Size: 6 genes in 1 operons
Method: comparative genomics reconstruction; positions are relative to the first gene's start codon

Regulated operons:
Operon zur-znuA-znuC-znuB-znuR-znuS
  Site: TATACCATAATACGGTATA at -143 (score 6.9)
  zur (TRQ2_0825): Zinc uptake transcriptional regulator, Fur family
  znuA (TRQ2_0824): Zinc uptake ABC transport system, zinc-binding protein
  znuC (TRQ2_0823): Zinc uptake ABC transport system, ATP-binding protein
  znuB (TRQ2_0822): Zinc uptake ABC transport system, permease protein
  znuR (TRQ2_0821): predicted zinc uptake two-component system response regulator, OmpR family
  znuS (TRQ2_0820): predicted zinc uptake two-component system histidine kinase

Biological process: Zinc homeostasis
Regulator family: OmpR
Regulator locus tag: TRQ2_0821
Regulog: ZnuR - Thermotogales
